MNXR111879: R08328

Reaction: CO2 + 7-oxoheptanoic acid = 2 H(+) + 2-oxosuberate
Mass and charge balanced.
Compounds:
- CO2 (MNXM13; chebi:16526), CO2, charge 0, SMILES O=C=O
- 7-oxoheptanoic acid (MNXM4423; chebi:80588), C7H12O3, charge 0, SMILES O=CCCCCCC(=O)O
- H(+) (MNXM1; mnx:PROTON), H, charge 1, SMILES [H+]
- 2-oxosuberate (MNXM2930; chebi:177882), C8H10O5, charge -2, SMILES O=C([O-])CCCCCC(=O)C(=O)[O-]

The same reaction in each source database:
- KEGG R08328: 2-Oxosuberate <=> 7-Oxoheptanoic acid + CO2
- MetaCyc R224-RXN: H+ + 2-oxosuberate => 7-oxoheptanoate + CO2
- ModelSEED rxn11855 (R08328): H+ + 2-Oxosuberate = CO2 + 7-oxoheptanoic acid
